Model of MlaA*-mediated death
Disruption of lipid homeostasis in the Gram-negative cell envelope activates a novel cell death pathway. Holly A. Sutterlin, et al. Proc Natl Acad Sci U S A. 2016 Mar 15;113(11):E1565-E1574. PMC4801249, F5

Model of MlaA*-mediated death. The mlaA* allele increases LPS levels, and we hypothesize that this increase is caused by the cell’s response to the activation of PldA caused by MlaA* transferring PLs from the inner to the outer leaflet (the reverse of its wild-type activity). Because of this change in composition, OM material is lost through vesiculation at cell-division sites when cations are depleted. Because the area of the OM is constrained to be larger than the rigid cell wall, this loss is compensated by lipid flow to the OM from the IM in an energy-independent manner, possibly through sites of membrane hemifusion. Starved cells cannot synthesize fatty acids, and consequently the IM shrinks away from the cell wall (white arrow) and eventually ruptures because of the increase in turgor pressure. Cells die through slow leakage of cytoplasmic contents out of the envelope rather than through rapid lysis.
